Regulon: Cobalamin regulon
Organism: Paenibacillus sp. JDR-2
Source: RegPrecise 3
Regulator type: RNA regulatory element
Size: 14 genes in 2 operons
Method: comparative genomics reconstruction; positions are relative to the first gene's start codon
Biological process: Cobalamin biosynthesis
Effector: Adenosylcobalamin
Regulator family: RF00174
Regulog: Cobalamin - Bacillales

Regulated operons:
Operon Pjdr2_2684-Pjdr2_2685-Pjdr2_2686-Pjdr2_2687-Pjdr2_2688
  Element: ATACGAGATAAGTAT... at -365 (score 102.5)
  Pjdr2_2684: S-layer domain protein
  Pjdr2_2685: Hypothetical protein
  Pjdr2_2686: Transmembrane component of B12-regulated ECF transporter
  Pjdr2_2687: Duplicated ATPase component B12-regulated ECF transporter
  Pjdr2_2688: Substrate-specific component of B12-regulated ECF transporter
Operon btuF-btuC-btuD-cobT-cobU-cbiB-cobS-cobD-cbiZ
  Element: ACGAATAAATCATGG... at -357 (score 95.1)
  btuF (Pjdr2_3355): Vitamin B12 ABC transporter, B12-binding component BtuF
  btuC (Pjdr2_3354): Vitamin B12 ABC transporter, permease component BtuC
  btuD (Pjdr2_3353): Vitamin B12 ABC transporter, ATPase component BtuD
  cobT (Pjdr2_3352): Nicotinate-nucleotide--dimethylbenzimidazole phosphoribosyltransferase (EC 2.4.2.21)
  cobU (Pjdr2_3351): Adenosylcobinamide-phosphate guanylyltransferase (EC 2.7.7.62)
  cbiB (Pjdr2_3350): Adenosylcobinamide-phosphate synthase
  cobS (Pjdr2_3349): Cobalamin synthase
  cobD (Pjdr2_3348): L-threonine 3-O-phosphate decarboxylase (EC 4.1.1.81)
  cbiZ (Pjdr2_3347): Adenosylcobinamide amidohydrolase (EC 3.5.1.90)
